# major facilitator superfamily domain-containing protein 2B
KEGG ortholog K23895
Symbol: MFSD2B

Functional classification
KEGG Orthology (KO) > Brite Hierarchies > Protein families: signaling and cellular processes > Transporters
Transporters > Other transporters > Electrochemical potential-driven transporters

Genes in model organisms
Homo sapiens (human): MFSD2B
Mus musculus (house mouse): Mfsd2b
Rattus norvegicus (rat): Mfsd2b
Danio rerio (zebrafish): mfsd2b

Cross-references
GO: 0046624
TC: 2.A.2.3

References
Vu TM et al. Mfsd2b is essential for the sphingosine-1-phosphate export in erythrocytes and platelets. Nature 550:524-528 (2017) PMID:29045386
